Moore2023 - Gloeocapsopsis dulcis model  (BioModels MODEL2303050001): Flavonoid biosynthesis
Organism: Gloeocapsopsis dulcis
1 reaction.
The model assigns no subsystems; reactions are grouped by the KEGG pathway of their KEGG reaction, so a group may be only a fragment of its pathway.

reaction | equation | compartment | EC | gene rule | PMID
rxn01179_c0: Malonyl-CoA:4-Coumaroyl-CoA malonyltransferase(cyclizing) | 3 H+ + 3 Malonyl-CoA + 4-Coumaroyl-CoA => 4 CoA + 3 CO2 + Isosalipurpol | cytosol | 2.3.1.74 | - | -